Regulator: ZNT2-ZNT10 proton-coupled zinc antiporter complex
Type: complex
Organism: Homo sapiens
Identifier: SIGNOR-C690
Members: SLC30A10, SLC30A2

Targets:
- ZNT2-ZNT10 proton-coupled zinc antiporter complex (complex) up-regulates the quantity of zinc(2+) (chemical) by relocalization (indirect). PMID 29048339